MNXR121190: trypsin

Reaction: L-4-Hydroxyphenylglycyl-L-arginine + D-4-hydroxyphenylglycine-L-seryl-L 4-hydroxyphenylglycine + H(+) = L-4-hydroxyphenylglycine-L-arginyl-D-4-hydroxyphenylglycine-L-seryl-L 4-hydroxyphenylglycine + H2O
Mass and charge balanced.
EC numbers: 3.4.21.4 (trypsin)

The same reaction in each source database:
- MetaCyc RXN-17832: L-4-hydroxyphenylglycine-L-arginyl-D-4-hydroxyphenylglycine-L-seryl-L 4-hydroxyphenylglycine + H2O => D-4-hydroxyphenylglycine-L-seryl-L 4-hydroxyphenylglycine + L-4-hydroxyphenylglycine-L-arginine
- ModelSEED rxn40847: H2O + L-4-hydroxyphenylglycine-L-arginyl-D-4-hydroxyphenylglycine-L-seryl-L 4-hydroxyphenylglycine = D-4-hydroxyphenylglycine-L-seryl-L 4-hydroxyphenylglycine + L-4-hydroxyphenylglycine-L-arginine
